# N-(long-chain-acyl)ethanolamine amidohydrolase
KEGG reaction R02041

Equation:
N-(Long-chain-acyl)ethanolamine + H2O <=> Long-chain carboxylate + Ethanolamine

Compounds:
  H2O (C00001, H2O)
  Ethanolamine (C00189, C2H7NO)
  Long-chain carboxylate (C00347, C3H5O2R)
  N-(Long-chain-acyl)ethanolamine (C04080, C3H6NO2R)

Substrate-product pairs:
  Ethanolamine / N-(Long-chain-acyl)ethanolamine (RC00096)

Enzymes:
  N-(long-chain-acyl)ethanolamine deacylase (EC 3.5.1.60)

Cross-references:
  RHEA: 17508
